Reaction: H(+) (MNXM1) [side 1] + 2-tetradecanoyl-sn-glycero-3-phospho-(1'-sn-glycerol) (MNXM34739) [side 2] + ADP (MNXM40333) [side 1] + phosphate (MNXM9) [side 1] = 2-tetradecanoyl-sn-glycero-3-phospho-(1'-sn-glycerol) (MNXM34739) [side 1] + ATP (MNXM3) [side 1] + H2O (WATER) [side 1]
Mass and charge balanced. Transport between compartments.
Compounds:
- H(+) (MNXM1; mnx:PROTON), H, charge 1, SMILES [H+]
- 2-tetradecanoyl-sn-glycero-3-phospho-(1'-sn-glycerol) (MNXM34739; slm:000046424), C20H40O9P, charge -1, SMILES CCCCCCCCCCCCCC(=O)O[C@H](CO)COP(=O)([O-])OC[C@@H](O)CO
- ADP (MNXM40333; chebi:456216), C10H12N5O10P2, charge -3, SMILES NC1=NC=NC2=C1N=CN2[C@@H]1O[C@H](COP(=O)([O-])OP(=O)([O-])[O-])[C@@H](O)[C@H]1O
- phosphate (MNXM9; chebi:43474), HO4P, charge -2, SMILES [H]OP(=O)([O-])[O-]
- ATP (MNXM3; chebi:30616), C10H12N5O13P3, charge -4, SMILES NC1=NC=NC2=C1N=CN2[C@@H]1O[C@H](COP(=O)([O-])OP(=O)([O-])OP(=O)([O-])[O-])[C@@H](O)[C@H]1O
- H2O (WATER; mnx:WATER), H2O, charge 0, SMILES [H]O[H]

The same reaction in each source database:
- ModelSEED: H2O [inside] + ATP [inside] + 2-14:0-lysoPG [inside] = ADP [inside] + Phosphate [inside] + H+ [inside] + 2-14:0-lysoPG [outside]

Names: Mg2+-ATPase; 3.6.3.1-RXN.ce.metaexp.CPD0-2173_CPD0-2173; ATP phosphohydrolase (phospholipid-flipping); aminophospholipid-transporting ATPase; flippase; phospholipid-translocating ATPase
EC numbers: 3.6.3.1 (Transferred entry: 7.6.2.1)
Source identifiers: ModelSEED rxn18346
MetaNetX MNXR174672
